Brief proposal model of altered epigenetic regulation mechanisms of histone H3K27 acetylation causing FLHS and a summarized workflow of comparative analysis of fatty liver disease among different species
Epigenetic regulation of key gene of PCK1 by enhancer and super-enhancer in the pathogenesis of fatty liver hemorrhagic syndrome. Yi Wang, et al. Anim Biosci. 2024 Aug;37(8). PMC11222861, F8

A brief proposal model of altered epigenetic regulation mechanisms of histone H3K27 acetylation causing FLHS and a summarized workflow of comparative analysis of fatty liver disease among different species. HFD affected histone modification of H3K27ac and resulted in dysregulation of genes evolving in lipid metabolism (PCK1, APOA4, APOA1) and apoptosis (KIT, NTRK2) together with PPAR signaling pathway and MAPK signaling pathway, which may induce the progression of FLHS. Meanwhile comparative analysis of human and rat with fatty liver together with FLHS chicken revealed four conservative hub genes (PCK1, INHBE, MAMDC2, ANXA13), especially for PCK1, which may play a vital role in fatty liver disease. FLHS, fatty liver hemorrhage syndrome; HFD, high-fat diet

Automatic matches of the figure's words to Homo sapiens gene names (unchecked): NTRK2, KIT, APOA4, MAMDC2, INHBE, ANXA13, PCK1
